VAM1-VELI1 complex

Organism: Homo sapiens

Subunits
Protein lin-7 homolog A (LIN7A, UniProt O14910). Plays a role in establishing and maintaining the asymmetric distribution of channels and receptors at the plasma membrane of polarized cells. Forms membrane-associated multiprotein complexes that may regulate delivery and recycling of proteins to the correct membrane domains. The tripartite complex composed of LIN7 (LIN7A, LIN7B or LIN7C), CASK and APBA1 may have the potential to couple synaptic vesicle exocytosis to cell adhesion in brain. Ensures the proper localization of GRIN2B (subunit 2B of the NMDA receptor) to neuronal postsynaptic density and may function in localizing synaptic vesicles at synapses where it is recruited by beta-catenin and cadherin. Required to localize Kir2 channels, GABA transporter (SLC6A12) and EGFR/ERBB1, ERBB2, ERBB3 and ERBB4 to the basolateral membrane of epithelial cells
MAGUK p55 subfamily member 6 (MPP6, UniProt Q9NZW5)